EC 2.7.4.B7: polyphosphate kinase (NTP) (BRENDA)
MetaCyc pathways: polyphosphate metabolism

Protein in Cupriavidus necator: studied in [Hildenbrand 2020]
Substrates and products in Cupriavidus necator: ADP + (phosphate)n+1 <=> ATP + (phosphate)n (about 80% compared to the activity with UDP. Additional formation of adenosine tetraphosphate) [Hildenbrand 2020]; ATP + (phosphate)n <=> ADP + (phosphate)n+1 (98% compared to the activity with CTP) [Hildenbrand 2020]; CDP + (phosphate)n+1 <=> CTP + (phosphate)n (about 80% compared to the activity with UDP. Additional formation of cytidine tetraphosphate) [Hildenbrand 2020]; CTP + (phosphate)n <=> CDP + (phosphate)n+1 [Hildenbrand 2020]; dTDP + (phosphate)n+1 <=> dTTP + (phosphate)n (about 80% compared to the activity with UDP. Additional formation of deoxythymidine tetraphosphate) [Hildenbrand 2020]; dTTP + (phosphate)n <=> dTDP + (phosphate)n+1 (98% compared to the activity with CTP) [Hildenbrand 2020]; GDP + (phosphate)n+1 <=> GTP + (phosphate)n (about 95% compared to the activity with UDP. Additional formation of guanidine tetraphosphate) [Hildenbrand 2020]; GTP + (phosphate)n <=> GDP + (phosphate)n+1 (about 90% compared to the activity with CTP) [Hildenbrand 2020]; thiamine pyrophosphate is not used as a substrate by PPK2c [Hildenbrand 2020]; UDP + (phosphate)n+1 <=> UTP + (phosphate)n (additional formation of uridine tetraphosphate) [Hildenbrand 2020]; UTP + (phosphate)n <=> UDP + (phosphate)n+1 (about 90% compared to the activity with CTP) [Hildenbrand 2020]
Metals and ions in Cupriavidus necator: Ca2+ (divalent cation required for activity. 5 mM CaCl2 show 48% of the activity compared to 5 mM MnCl2) [Hildenbrand 2020]; Mg2+ (divalent cation required for activity. 5 mM MgCl2 show 84% of the activity compared to 5 mM MnCl2) [Hildenbrand 2020]; Mn2+ (divalent cation required for activity. Highest activity with 5 mM MnCl2) [Hildenbrand 2020]; Zn2+ (divalent cation required for activity. 5 mM ZnCl2 show 21% of the activity compared to 5 mM MnCl2) [Hildenbrand 2020]
pH optimum in Cupriavidus necator: 7-9 [Hildenbrand 2020]
pH range in Cupriavidus necator: 6.5-10.5 (pH 6.5: about 85% of maximal activity, pH 10.5: about 70% of maximal activity) [Hildenbrand 2020]
Temperature optimum in Cupriavidus necator: 28-40 °C [Hildenbrand 2020]
Temperature range in Cupriavidus necator: 10-40 °C (10°C: about 55% of maximal activity, 28°C-40°C: maximal activity, 45°C: less than 5% of maximal activcity) [Hildenbrand 2020]
Thermal stability in Cupriavidus necator: 40 °C (rapid inactivation above) [Hildenbrand 2020]
Cloning in Cupriavidus necator: expression in Escherichia coli JM109 [Hildenbrand 2020]
Application in Cupriavidus necator: synthesis (the enzyme can used to replenish ATP in ATP-consuming biochemical reactions) [Hildenbrand 2020]
Names used in Cupriavidus necator: PPK2c [Hildenbrand 2020]

References:
[Hildenbrand 2020] Hildenbrand, J.C.; Teleki, A.; Jendrossek, D. A universal polyphosphate kinase PPK2c of Ralstonia eutropha accepts purine and pyrimidine nucleotides including uridine diphosphate (2020), Appl. Microbiol. Biotechnol., 104, 6659-6667 .